HADHA, hydroxyacyl-CoA dehydrogenase/3-ketoacyl-CoA thiolase/enoyl-CoA hydratase (trifunctional protein), alpha subunit (Macaca mulatta)

Lipid-related gene in the LIPID MAPS Proteome Database (LMP014200). Gene ID 695975. UniProt F7FRK6.

Map Location: chromosome:13
Similarity: Belongs to the enoyl-CoA hydratase/isomerase family.
KEGG pathways: beta-Alanine metabolism; beta-Oxidation; Biosynthesis of unsaturated fatty acids; Butanoate metabolism; Carbon metabolism; Fatty acid biosynthesis, elongation, mitochondria; Fatty acid degradation; Fatty acid elongation; Fatty acid metabolism; Lysine degradation; Lysine degradation, lysine => saccharopine => acetoacetyl-CoA; Malonate semialdehyde pathway, propanoyl-CoA => Acetyl-CoA; Metabolic pathways; Propanoate metabolism; Tryptophan metabolism; Valine, leucine and isoleucine degradation
GO function: coenzyme binding (IEA); enoyl-CoA hydratase activity (IEA); long-chain-3-hydroxyacyl-CoA dehydrogenase activity (IEA)
GO process: fatty acid beta-oxidation (IEA); response to insulin (IEA)
GO component: mitochondrial fatty acid beta-oxidation multienzyme complex (IEA); mitochondrial inner membrane (IEA); mitochondrial nucleoid (IEA)
Domains: 3-hydroxyacyl-CoA dehydrogenase, C-terminal; 3-hydroxyacyl-CoA dehydrogenase, NAD binding; 3-hydroxyacyl-CoA dehydrogenase, conserved site; 6-phosphogluconate dehydrogenase, C-terminal-like; ClpP/crotonase-like domain; Crotonase_core_superfam; Dehydrogenase, multihelical; Enoyl-CoA hydratase/isomerase, conserved site; Fatty acid oxidation complex, alpha subunit, mitochondrial; NAD(P)-binding domain